Pathway figure: Amyloid precursor protein (APP) is processed either by Beta-secretase into a nonamyloidogenic pathway or by Beta- and Gamma-secretases to produce Beta-amyloid peptide (BA)
Paper: Pharmacological models in Alzheimer's disease research. Christian Gilles, et al. Dialogues Clin Neurosci. 2000 Sep;2(3):247-255. PMC3181609, F2
Text mining of the figure suggests these Mus musculus genes: App, Cat, ba

Caption: Amyloid precursor protein (APP) is processed either by β-secretase into a nonamyloidogenic pathway or by β- and γ-secretases to produce β-amyloid peptide (βA). βA could decrease choline acetyltransferase (CAT, the acetylcholine synthesis enzyme) activity. It lowers the availability of the substrates for acetylcholine (ACh) synthesis by impairing high-affinity choline uptake and acetyl coenzyme A (acetyl CoA) production; therefore ACh release is also diminished. Choline deprivation could initiate the so-called “autocannibalism” process through which ACh neurons break down membrane phosphatidylcholine to increase choline availability. Autocannibalism could be partly responsible for neuronal loss in the basal nucleus of Meynert (BNM), medial septal nucleus (S), and nucleus of the diagonal band of Broca (DB), and for the observed decrease in muscarinic M2 and nicotinic (N) receptor densities, which are mainly presynaptic. Muscarinic M, receptors are mainly postsynaptic and their density is not affected in Alzheimer's disease. However, they are probably dysfunctional because of receptor-G protein uncoupling, with two consequences: (i) lowered M, signal transduction favors the amyloidogenic APP processing pathway, which further aggravates uncoupling; and (ii) through loss of inhibition of mitogen-activated protein (MAP) kinase, which results in increased tau protein phosphorylation, and inhibition of phosphatase, which results in a lesser dephosporylation of tau, it favors the formation of paired helical filaments (PHF). .
